2,2'-bis-(4-hydroxy-3-methybut-2-enyl)-beta,beta-carotene (cpd31763) in ModelSEED biochemistry

formula C50H72O2, charge 0, mass 705.118; SMILES CC1=C(/C=C/C(C)=C/C=C/C(C)=C/C=C/C=C(C)/C=C/C=C(C)/C=C/C2=C(C)CCC(C/C=C(\C)CO)C2(C)C)C(C)(C)C(C/C=C(\C)CO)CC1; InChIKey SVZOVYPHOOQVFZ-DXAMSVBWSA-N

Synonyms: C.p.450

MetaCyc CPD-20665

Formed in:
- 2-(4-hydroxy-3-methylbut-2-enyl)-2'-(3-methylbut-2-enyl)-3',4'-didehydro-1',2'-dihydro-beta,psi-caroten-1'-ol => 2,2'-bis-(4-hydroxy-3-methybut-2-enyl)-beta,beta-carotene (rxn44444, EC 5.5.1.M11)
Consumed in:
- UDP-glucose + 2,2'-bis-(4-hydroxy-3-methybut-2-enyl)-beta,beta-carotene <=> UDP + H+ + C.p.450 monoglucoside (rxn46251)